Regulon: mlc regulon
Organism: Escherichia coli str. K-12 substr. MG1655
Source: Abasy Atlas
Regulator gene: b1594, DNA-binding transcriptional repressor Mlc

Repressed targets (10):
- crr (b2417), Enzyme IIAGlc; Crr: strong evidence
- mlc (b1594), Mlc DNA-binding transcriptional repressor: strong evidence
- manX (b1817), mannose PTS permease - ManX subunit: strong evidence
- manY (b1818), mannose PTS permease - ManY subunit: strong evidence
- malT (b3418), MalT transcriptional activator: strong evidence
- ptsI (b2416), PtsI: strong evidence
- ptsH (b2415), HPr: strong evidence
- bidA, dethiobiotin synthetase BidA: strong evidence
- manZ (b1819), mannose PTS permease - ManZ subunit: strong evidence
- ptsG (b1101), glucose PTS permease - PtsG subunit: strong evidence
